Fructose and mannose metabolism and Glycolysis / Gluconeogenesis and Methane metabolism and Pentose phosphate pathway in Kluyveromyces lactis NRRL Y-1140
Subsystem of OptFlux repository model iOD907, a genome-scale metabolic model of Kluyveromyces lactis NRRL Y-1140. It holds 1 reaction and 2 genes.

- C00002 ATP + C05345_beta-D-Fructose 6-phosphate_C6H13O9P → C05378_beta-D-Fructose 1,6-bisphosphate_C6H14O12P2 + C00008 ADP in the cytoplasmic. R04779 C3 (ATP+beta-D-Fructose6-phosphate=>ADP+beta-D-Fructose1,6-bisphosphate) (EC 2.7.1.11), encoded by PFK1_KLLA0A05544g or PFK2_KLLA0F06248g.

Genes: PFK1_KLLA0A05544g, PFK2_KLLA0F06248g